5-aminolevulinic acid hexyl ester
Mus musculus, Comparative Toxicogenomics Database, MeSH C419924

5-aminolevulinic acid hexyl ester analog results in increased expression of mRNA:
- Cpox (PMID 20514459)

Effects on cell and tissue processes:
- 5-aminolevulinic acid hexyl ester analog results in decreased cell population proliferation, in Salivary Glands, Cell Line, Tumor (PMID 20514459)
- Quercetin affects the reaction [[sodium arsenate affects metabolic process] which affects the abundance of 5-aminolevulinic acid hexyl ester], in Intestines (PMID 37797956)
- [sodium arsenate affects metabolic process] which affects the abundance of 5-aminolevulinic acid hexyl ester, in Intestines (PMID 37797956)
- 5-aminolevulinic acid hexyl ester analog results in increased response to oxidative stress, in Salivary Glands, Cell Line, Tumor (PMID 20514459)
